Three groups of glutathione-dependent enzymes are included in this Subsystem:

- Glutathione S-transferases - major phase II detoxification enzymes;
- Glyoxalases I and II of the glutathione-dependent pathway of methylglyoxal detoxification;
- Phytochelatin synthases - key enzymes for heavy-metal detoxification in plants (and some prokaryotes)

I. The glutathione transferases (also known as glutathione S-transferases) are major phase II detoxification enzymes. In addition to their role in catalyzing the conjugation of electrophilic substrates to glutathione (GSH), these enzymes also carry out a range of other functions. They have peroxidase and isomerase activities, and can bind non-catalytically a wide range of endogenous and exogenous ligands. Cytosolic GSTs of mammals have been particularly well characterized, and were originally classified into Alpha, Mu, Pi and Theta classes. Currently the GST superfamily is being subdivided further into an ever-increasing number of classes based on a variety of criteria, including amino acid\nucleotide sequence, and immunological, kinetic and tertiary\quaternary structural properties. Moreover, several novel classes identified in non-mammalian species have been subsequently identified in mammals, sometimes carrying out functions not previously associated with GSTs. For example, Zeta-class GST was determined to be identical with maleylacetate isomerase, an enzyme of the catabolic pathway for tyrosine

II. Lactoylglutathione lyase (EC 4.4.1.5) and Hydroxyacylglutathione hydrolase (EC 3.1.2.6) (also called glyoxalase I and glyoxalase II) catalyze the two sequential reactions of the glutathione-dependent pathway of methylglyoxal detoxification. Glyoxalase I is a metalloisomerase that converts the non-enzymically formed Methylglyoxal–GSH hemithioacetal adduct into the corresponding thioester. This product is subsequently hydrolysed by glyoxalase II, generating D-lactate and regenerating GSH. See Subsystem "Methylglyoxal_Metabolism" for details. Notably, two characterized SAM-dependent methyltransferase protein families cluster tightly with glyoxalase II in the majority of microorganisms

III. Phytochelatins (PCs) are known to be the main heavy-metal- detoxifying peptides in the plant kingdom (1). PCs are glutathione (GSH)-derived peptides of the general formula (gamma-Glu-Cys)nGly (with n= 2–11), which have been identified in a wide variety of plant species and in some microorganisms. They act as heavy metal (mainly Cd2+chelators and favor their vacuolar sequestration.
PCs are synthesized posttranslationally in the presence of heavy-metal ions by the PC synthase, a gamma-glutamyl-cysteine transpeptidase. This enzyme can also hydrolyze GSH and GS-conjugated xenobiotics. Genes encoding PCS have been isolated and characterized in Arabidopsis thaliana (AtPCS1), Schizosaccharomyces pombe (SpPCS), and wheat (Triticum aestivum; TaPCS1), but also in the model nematode Caenorhabditis elegans (CePCS1) and cyanobacteria (Rea, 2006; Vivares et al., 2005: Harada, et al., 2004). In the cyanobacterium Nostoc, the enzyme (NsPCS) contains only the catalytic domain of the eukaryotic synthase and can act as a GSH hydrolase and weakly as a peptide ligase.

These are the curators' notes on the SEED subsystem Glutathione: Non-redox reactions.